Auramycinone (cpd09171) in ModelSEED biochemistry

formula C21H18O8, charge 0, mass 398.0; SMILES COC(=O)[C@@H]1c2cc3c(c(O)c2[C@@H](O)C[C@@]1(C)O)C(=O)c1c(O)cccc1C3=O; InChIKey WCKNDRCJQZCZLO-LBJGKRIESA-N

KEGG C12419; MetaCyc CPD-15802

Formed in:
- NADPH + H+ + Auraviketone <=> NADP + Auramycinone (rxn39747)
Consumed in:
- Auramycinone => 2 H+ + Auraviketone (rxn04510, EC 1.1.1.-)